Glycogen biosynthesis in Geobacillus stearothermophilus (Bacillus stearothermophilus)

Class: Glycan biosynthesis

Member: Glycogen synthase, gene glgA, UniProt O08328, EC 2.4.1.21
  [(1->4)-alpha-D-glucosyl](n) + ADP-alpha-D-glucose = [(1->4)-alpha-D-glucosyl](n+1) + ADP + H(+) [RHEA:18189]
  Function: Synthesizes alpha-1,4-glucan chains using ADP-glucose.
Member: 1,4-alpha-glucan branching enzyme GlgB, gene glgB, UniProt P30538, EC 2.4.1.18
  Transfers a segment of a (1->4)-alpha-D-glucan chain to a primary hydroxy group in a similar glucan chain.
Member: Glucose-1-phosphate adenylyltransferase, gene glgC, UniProt O08326, EC 2.7.7.27
  alpha-D-glucose 1-phosphate + ATP + H(+) = ADP-alpha-D-glucose + diphosphate [RHEA:12120]
  Evidence for the pathway: by sequence model
